MNXR109119: R04791

Reaction: 5,6beta-epoxy-5beta-cholestane (MNXM6121) + H2O (WATER) = 5alpha-Cholestan-5alpha,6beta-diol (MNXM6941)
Mass and charge balanced.
Compounds:
- 5,6beta-epoxy-5beta-cholestane (MNXM6121; chebi:28033), C27H46O, charge 0, SMILES CC(C)CCC[C@@H](C)[C@H]1CC[C@H]2[C@@H]3C[C@H]4O[C@]45CCCC[C@]5(C)[C@H]3CC[C@]12C
- H2O (WATER; mnx:WATER), H2O, charge 0, SMILES [H]O[H]
- 5alpha-Cholestan-5alpha,6beta-diol (MNXM6941; keggC:C05424), C27H48O2, charge 0, SMILES CC(C)CCC[C@@H](C)[C@H]1CC[C@H]2[C@@H]3C[C@@H](O)[C@@]4(O)CCCC[C@]4(C)[C@H]3CC[C@]12C
EC numbers: 3.3.2.-

The same reaction in each source database:
- KEGG R04791: 5,6beta-Epoxy-5beta-cholestane + H2O <=> 5alpha-Cholestan-5alpha,6beta-diol
- ModelSEED rxn11622 (R04791): H2O + 5,6beta-Epoxy-5beta-cholestane = 5alpha-Cholestan-5alpha,6beta-diol
